Organism: Homo sapiens

Regulation collected from pathway and interaction resources:
- RELN (Reelin) activates [this gene product] [AlzPathway, BioGRID, CellChatDB, CellPhoneDB, CellTalkDB, Cui2007, EMBRACE, Fantom5, HINT, HPMR, HPRD, ICELLNET, Ramilowski2015, STRING, Wang, connectomeDB2020, iTALK; PMID 16504486, 10571240, 12167620, 12670700, 12899622, 23951306, 28446613, 14578885, 17548821, 21844191, 28123028, 10571241]
- LRPAP1 (Alpha-2-macroglobulin receptor-associated protein) acts on [this gene product] [BioGRID, CellTalkDB, Cellinker, EMBRACE, Fantom5, HINT, HPRD, ICELLNET, Ramilowski2015, Wang, connectomeDB2020, iTALK; PMID 10231386, 12899622, 16101684, 20223215, 33961781, 10571241]
- APOE (Apolipoprotein E) activates [this gene product] [AlzPathway, BioGRID, CellTalkDB, EMBRACE, Fantom5, HINT, HPMR, HPRD, Ramilowski2015, STRING, Wang, connectomeDB2020, iTALK; PMID 16504486, 12167620, 12950167, 8626535]
- APOB (Apolipoprotein B-100) acts on [this gene product] [CellTalkDB, EMBRACE, Fantom5, STRING, iTALK; PMID 32196115]
- CEACAM5 (Cell adhesion molecule CEACAM5) acts on [this gene product] [Cellinker; PMID 32589946]
- FYN (Tyrosine-protein kinase Fyn) activates [this gene product] [SIGNOR, Wang; PMID 25340851]
- MYLIP (E3 ubiquitin-protein ligase MYLIP) inhibits [this gene product] [SIGNOR; PMID 20427281]
- NCSTN (Nicastrin) acts on [this gene product] [Cellinker; PMID 16973241]
- PCSK9 (Proprotein convertase subtilisin/kexin type 9) acts on [this gene product] [Cellinker; PMID 29209441]
- SPON1 (Spondin-1) acts on [this gene product] [connectomeDB2020; PMID 21488757]
- SRSF11 (Serine/arginine-rich splicing factor 11) activates [this gene product] [SIGNOR; PMID 31269452]
- Signalling regulators without a cited paper, each activates [this gene product]: PROC [Wang]
- AR (Androgen receptor) regulates transcription of [this gene product] [HTRIdb; PMID 20610535]
- HIC1 (Hypermethylated in cancer 1 protein) represses transcription of [this gene product] [SIGNOR, TRRUST, DoRothEA confidence D; PMID 24076391]
- Binding partners, no direction known: APC [DIP, Lit-BM-17; PMID 19116273]; SNX17 [HINT, HPRD; PMID 12169628, 24705369]

Intercellular roles and location: adhesion, cell adhesion, cell surface, extracellular, intracellular, ligand, matrix adhesion, plasma membrane, plasma membrane transmembrane, receptor, secreted, transmembrane, transmembrane predicted

Target: LRP8
Identifier: Q14114
Protein name: Low-density lipoprotein receptor-related protein 8